UTP + AMP = UDP + ADP ( Pyrimidine Nucleotides and Nucleosides metabolism )
Source: INOH, through Pathway Commons. Organism: Homo sapiens.
Genes (1): AK3
Small molecules (4): ADP; UDP; UTP; adenosine 5'-monophosphate
The pairs below are inferred automatically from reactions and complexes. Any citations are for those, not for the pair itself. Where INOH names a whole class, such as kinases, every member is listed, tested or not.

Relations between its molecules:
- Each of UTP, UDP is consumed under control of AK3.
- adenosine 5'-monophosphate is consumed under control of AK3 [PMID 11485571].
- Each of UTP, adenosine 5'-monophosphate is used to produce UDP.
- UDP is used to produce UTP, adenosine 5'-monophosphate.
- AK3 controls production of UDP, UTP; adenosine 5'-monophosphate [PMID 11485571].
- UTP reacts with adenosine 5'-monophosphate.
- ADP reacts with UDP.